2-amino-1-methyl-6-phenolimidazo(4,5-b)pyridine-DNA adduct
Cricetulus griseus, Comparative Toxicogenomics Database, MeSH C502239

Interactions in context:
- [2-hydroxyamino-1-methyl-6-phenylimidazo(4,5-b)pyridine results in increased abundance of 2-amino-1-methyl-6-phenolimidazo(4,5-b)pyridine-DNA adduct] which results in increased mutagenesis of DHFR gene (PMID 8199311)
